LMCD1 (Homo sapiens): relations recorded in Comparative Toxicogenomics Database
Pathway Commons computed the links between genes from records about chemicals. Many just mean that two genes share a chemical or a treatment in the cited papers.

LMCD1 has its expression controlled by ESR1 [PMID 19059307]; ESR2 [PMID 19059307]; PPARG [PMID 16197558]; TGFB1 [PMID 30165855].
LMCD1 is affected by 17beta-estradiol [PMID 19619570, 20660070, 22574217, 23019147, 30165855]; 2,3,7,8-tetrachlorodibenzodioxine [PMID 19619570, 20106945, 21632981, 22903824, 26238291]; 2,4,6-tribromophenol [PMID 31675489]; 4,4'-sulfonyldiphenol [PMID 34186270]; Bisphenol B [PMID 34186270]; Copper [PMID 24690739]; Dasatinib [PMID 20579391]; N(alpha)-methyl-L-tryptophan [PMID 31054353]; Resveratrol [PMID 19167446, 23557933]; Silver [PMID 26014281, 28959546]; aflatoxin B1 [PMID 27153756, 30157460, 33354967]; atrazine [PMID 22378314, 25929836]; benzo[a]pyrene [PMID 22316170, 34015484]; benzo[a]pyrene diol epoxide I [PMID 20382639]; beta-naphthoflavone [PMID 19737606]; bis(2-ethylhexyl) phthalate [PMID 31163220]; bisphenol A [PMID 25181051, 26063408, 29275510, 30951980, 31675489, 32156529 and 3 more]; bisphenol F [PMID 34186270]; cadmium atom [PMID 24284285, 24376830]; cadmium dichloride [PMID 25596134, 33453195]; calcitriol [PMID 16002434]; carbamazepine [PMID 25979313]; chloroacetaldehyde [PMID 25596134]; cidofovir anhydrous [PMID 25596134]; ciglitazone [PMID 16197558].
LMCD1 is affected by cinnamaldehyde [PMID 19524605]; cisplatin [PMID 22023808, 27392435]; copper(II) sulfate [PMID 18579281, 19549813]; coumestrol [PMID 19167446]; cyclosporin A [PMID 20106945, 23558518, 25562108, 25596134, 27989131]; cytarabine [PMID 21198554]; dioxygen [PMID 25596134]; disulfiram [PMID 24690739]; ifosfamide [PMID 25596134]; ivermectin [PMID 32959892]; menadione [PMID 20044591]; methylarsonous acid [PMID 24625837]; mifepristone [PMID 17584828]; paracetamol [PMID 23558518, 29067470]; phenobarbital [PMID 19159669]; potassium chromate [PMID 22714537]; progesterone [PMID 17404688, 20660070, 21795739]; quercetin [PMID 21632981]; raloxifene hydrochloride [PMID 19059307]; sodium arsenite [PMID 25493608, 28589171, 34032870, 37682722]; sunitinib [PMID 31533062]; tamoxifen [PMID 19059307]; temozolomide [PMID 31758290]; triadimefon [PMID 26705709]; triclosan [PMID 30510588].
LMCD1 is affected by valproic acid [PMID 21427059, 23179753, 28001369, 29154799]; vorinostat [PMID 18769122].